RHEA:15645: nitrogenase (flavodoxin)

Enzyme classification: EC 1.19.6.1, nitrogenase (flavodoxin)
Equation: N2 + 4 reduced [flavodoxin] + 16 ATP + 16 H2O = 4 oxidized [flavodoxin] + H2 + 2 NH4(+) + 16 ADP + 16 phosphate + 18 H(+)
Left side:
- N2 [dinitrogen]: CHEBI:17997; formula N2, charge 0; SMILES N#N
- 4 x reduced [flavodoxin]: GENERIC:10622; reactive part FMNH2 (CHEBI:57618)
- 16 x ATP [ATP(4−)]: CHEBI:30616; formula C10H12N5O13P3, charge -4; SMILES Nc1ncnc2c1ncn2[C@@H]1O[C@H](COP(=O)([O-])OP(=O)([O-])OP(=O)([O-])[O-])[C@@H](O)[C@H]1O
- 16 x H2O [water]: CHEBI:15377; formula H2O, charge 0; SMILES O
Right side:
- 4 x oxidized [flavodoxin]: GENERIC:10623; reactive part FMN (CHEBI:58210)
- H2 [dihydrogen]: CHEBI:18276; formula H2, charge 0; SMILES [H][H]
- 2 x NH4(+) [ammonium]: CHEBI:28938; formula H4N, charge 1; SMILES [NH4+]
- 16 x ADP [ADP(3−)]: CHEBI:456216; formula C10H12N5O10P2, charge -3; SMILES Nc1ncnc2c1ncn2[C@@H]1O[C@H](COP(=O)([O-])OP(=O)([O-])[O-])[C@@H](O)[C@H]1O
- 16 x phosphate [hydrogenphosphate]: CHEBI:43474; formula HO4P, charge -2; SMILES O=P([O-])([O-])O
- 18 x H(+) [hydron]: CHEBI:15378; formula H, charge 1; SMILES [H+]
Reaction SMILES (left to right): N#N.CC1=C(C)C=C2C(=C1)NC1=C(NC(=O)NC1=O)N2C[C@H](O)[C@H](O)[C@H](O)COP(=O)([O-])[O-].CC1=C(C)C=C2C(=C1)NC1=C(NC(=O)NC1=O)N2C[C@H](O)[C@H](O)[C@H](O)COP(=O)([O-])[O-].CC1=C(C)C=C2C(=C1)NC1=C(NC(=O)NC1=O)N2C[C@H](O)[C@H](O)[C@H](O)COP(=O)([O-])[O-].CC1=C(C)C=C2C(=C1)NC1=C(NC(=O)NC1=O)N2C[C@H](O)[C@H](O)[C@H](O)COP(=O)([O-])[O-].NC1=NC=NC2=C1N=CN2[C@@H]1O[C@H](COP(=O)([O-])OP(=O)([O-])OP(=O)([O-])[O-])[C@@H](O)[C@H]1O.NC1=NC=NC2=C1N=CN2[C@@H]1O[C@H](COP(=O)([O-])OP(=O)([O-])OP(=O)([O-])[O-])[C@@H](O)[C@H]1O.NC1=NC=NC2=C1N=CN2[C@@H]1O[C@H](COP(=O)([O-])OP(=O)([O-])OP(=O)([O-])[O-])[C@@H](O)[C@H]1O.NC1=NC=NC2=C1N=CN2[C@@H]1O[C@H](COP(=O)([O-])OP(=O)([O-])OP(=O)([O-])[O-])[C@@H](O)[C@H]1O.NC1=NC=NC2=C1N=CN2[C@@H]1O[C@H](COP(=O)([O-])OP(=O)([O-])OP(=O)([O-])[O-])[C@@H](O)[C@H]1O.NC1=NC=NC2=C1N=CN2[C@@H]1O[C@H](COP(=O)([O-])OP(=O)([O-])OP(=O)([O-])[O-])[C@@H](O)[C@H]1O.NC1=NC=NC2=C1N=CN2[C@@H]1O[C@H](COP(=O)([O-])OP(=O)([O-])OP(=O)([O-])[O-])[C@@H](O)[C@H]1O.NC1=NC=NC2=C1N=CN2[C@@H]1O[C@H](COP(=O)([O-])OP(=O)([O-])OP(=O)([O-])[O-])[C@@H](O)[C@H]1O.NC1=NC=NC2=C1N=CN2[C@@H]1O[C@H](COP(=O)([O-])OP(=O)([O-])OP(=O)([O-])[O-])[C@@H](O)[C@H]1O.NC1=NC=NC2=C1N=CN2[C@@H]1O[C@H](COP(=O)([O-])OP(=O)([O-])OP(=O)([O-])[O-])[C@@H](O)[C@H]1O.NC1=NC=NC2=C1N=CN2[C@@H]1O[C@H](COP(=O)([O-])OP(=O)([O-])OP(=O)([O-])[O-])[C@@H](O)[C@H]1O.NC1=NC=NC2=C1N=CN2[C@@H]1O[C@H](COP(=O)([O-])OP(=O)([O-])OP(=O)([O-])[O-])[C@@H](O)[C@H]1O.NC1=NC=NC2=C1N=CN2[C@@H]1O[C@H](COP(=O)([O-])OP(=O)([O-])OP(=O)([O-])[O-])[C@@H](O)[C@H]1O.NC1=NC=NC2=C1N=CN2[C@@H]1O[C@H](COP(=O)([O-])OP(=O)([O-])OP(=O)([O-])[O-])[C@@H](O)[C@H]1O.NC1=NC=NC2=C1N=CN2[C@@H]1O[C@H](COP(=O)([O-])OP(=O)([O-])OP(=O)([O-])[O-])[C@@H](O)[C@H]1O.NC1=NC=NC2=C1N=CN2[C@@H]1O[C@H](COP(=O)([O-])OP(=O)([O-])OP(=O)([O-])[O-])[C@@H](O)[C@H]1O.[H]O[H].[H]O[H].[H]O[H].[H]O[H].[H]O[H].[H]O[H].[H]O[H].[H]O[H].[H]O[H].[H]O[H].[H]O[H].[H]O[H].[H]O[H].[H]O[H].[H]O[H].[H]O[H]>>CC1=C(C)C=C2C(=C1)/N=C1/C(=O)[N-]C(=O)N=C1N2C[C@H](O)[C@H](O)[C@H](O)COP(=O)([O-])[O-].CC1=C(C)C=C2C(=C1)/N=C1/C(=O)[N-]C(=O)N=C1N2C[C@H](O)[C@H](O)[C@H](O)COP(=O)([O-])[O-].CC1=C(C)C=C2C(=C1)/N=C1/C(=O)[N-]C(=O)N=C1N2C[C@H](O)[C@H](O)[C@H](O)COP(=O)([O-])[O-].CC1=C(C)C=C2C(=C1)/N=C1/C(=O)[N-]C(=O)N=C1N2C[C@H](O)[C@H](O)[C@H](O)COP(=O)([O-])[O-].[H][H].[H][N+]([H])([H])[H].[H][N+]([H])([H])[H].NC1=NC=NC2=C1N=CN2[C@@H]1O[C@H](COP(=O)([O-])OP(=O)([O-])[O-])[C@@H](O)[C@H]1O.NC1=NC=NC2=C1N=CN2[C@@H]1O[C@H](COP(=O)([O-])OP(=O)([O-])[O-])[C@@H](O)[C@H]1O.NC1=NC=NC2=C1N=CN2[C@@H]1O[C@H](COP(=O)([O-])OP(=O)([O-])[O-])[C@@H](O)[C@H]1O.NC1=NC=NC2=C1N=CN2[C@@H]1O[C@H](COP(=O)([O-])OP(=O)([O-])[O-])[C@@H](O)[C@H]1O.NC1=NC=NC2=C1N=CN2[C@@H]1O[C@H](COP(=O)([O-])OP(=O)([O-])[O-])[C@@H](O)[C@H]1O.NC1=NC=NC2=C1N=CN2[C@@H]1O[C@H](COP(=O)([O-])OP(=O)([O-])[O-])[C@@H](O)[C@H]1O.NC1=NC=NC2=C1N=CN2[C@@H]1O[C@H](COP(=O)([O-])OP(=O)([O-])[O-])[C@@H](O)[C@H]1O.NC1=NC=NC2=C1N=CN2[C@@H]1O[C@H](COP(=O)([O-])OP(=O)([O-])[O-])[C@@H](O)[C@H]1O.NC1=NC=NC2=C1N=CN2[C@@H]1O[C@H](COP(=O)([O-])OP(=O)([O-])[O-])[C@@H](O)[C@H]1O.NC1=NC=NC2=C1N=CN2[C@@H]1O[C@H](COP(=O)([O-])OP(=O)([O-])[O-])[C@@H](O)[C@H]1O.NC1=NC=NC2=C1N=CN2[C@@H]1O[C@H](COP(=O)([O-])OP(=O)([O-])[O-])[C@@H](O)[C@H]1O.NC1=NC=NC2=C1N=CN2[C@@H]1O[C@H](COP(=O)([O-])OP(=O)([O-])[O-])[C@@H](O)[C@H]1O.NC1=NC=NC2=C1N=CN2[C@@H]1O[C@H](COP(=O)([O-])OP(=O)([O-])[O-])[C@@H](O)[C@H]1O.NC1=NC=NC2=C1N=CN2[C@@H]1O[C@H](COP(=O)([O-])OP(=O)([O-])[O-])[C@@H](O)[C@H]1O.NC1=NC=NC2=C1N=CN2[C@@H]1O[C@H](COP(=O)([O-])OP(=O)([O-])[O-])[C@@H](O)[C@H]1O.NC1=NC=NC2=C1N=CN2[C@@H]1O[C@H](COP(=O)([O-])OP(=O)([O-])[O-])[C@@H](O)[C@H]1O.O=P([O-])([O-])O.O=P([O-])([O-])O.O=P([O-])([O-])O.O=P([O-])([O-])O.O=P([O-])([O-])O.O=P([O-])([O-])O.O=P([O-])([O-])O.O=P([O-])([O-])O.O=P([O-])([O-])O.O=P([O-])([O-])O.O=P([O-])([O-])O.O=P([O-])([O-])O.O=P([O-])([O-])O.O=P([O-])([O-])O.O=P([O-])([O-])O.O=P([O-])([O-])O.[H+].[H+].[H+].[H+].[H+].[H+].[H+].[H+].[H+].[H+].[H+].[H+].[H+].[H+].[H+].[H+].[H+].[H+]
Status: approved, chemically balanced.
Gene Ontology function: GO:0050142 nitrogenase (flavodoxin) activity
Cross-references: MetaCyc NITROGENASE-FLAVODOXIN-RXN; KEGG R05186

Literature: PMID:3907625
